Organism: Homo sapiens

Regulation collected from pathway and interaction resources:
1. EGR1 (Early growth response protein 1) regulates transcription of [this gene product] [TransmiR; PMID 20811575]

Target: hsa-miR-219a-2-3p
Identifier: MIMAT0004675